Apoptosis pathways in spermatocytes
Responses and coping methods of different testicular cell types to heat stress: overview and perspectives. Hui Cai, et al. Biosci Rep. 2021 Jun 25;41(6):BSR20210443. PMC8209165, F2

Heat stress can induce spermatocyte damage. On one hand, BAX (pro-apoptotic protein) responds to heat stress and accumulates in the mitochondria, while BCL-2 is phosphorylated and loses activity. BAX is integrated into the outer mitochondrial membrane, causing a conformational change that releases cytochrome c into the cytoplasm. Cytochrome c interacts with APAF-1 to form a complex that activates the caspase cascade. On the other hand, heat stress connects the death receptor FAS to its ligand FASL through p53. FAS recruits FAS-related death domain (FADD) through the shared death domain (DD) to form a complex, which is bound to the caspase-8 promoter, triggering the caspase cascade. Heat stress activates spermatocyte apoptosis by directly activating the p38-MAPK signaling pathway independently of p53 signals. Finally, heat stress also inhibits DNA repair-related genes, such as Ogg1 (involved in base excision repair), Xpg (involved in nucleotide excision repair), Rad51 and Rad54 (involved in double-strand break repair) and, eventually, spermatocyte replication and meiosis separation, resulting in reproductive damage. p53 signaling plays a very important role in these genes and signaling pathways. p53 causes cell death through FAS; it also disrupts the BCL-2/BAX balance and triggers mitochondria-related apoptosis.

Text mining of the figure suggests these Homo sapiens genes: CRK, MAPK14, MAPK1, AIMP2, GRAP2, AHSA1, POLDIP2, MAPK11, MAPK12, MAPK13, DDIT3, FASTK, FOXD3-AS1, TP53, TP63, TP73, HSPA1A, HSPA4, BAX, FAS, FASN, ERCC5, PARP1, COL11A2, PARP2, PARP3, PARP4, PARP6, PARP8, PARP9, PARP10, PARP11, PARP12, PARP14, PARP15, PARP16, TNKS, TNKS2, TIPARP, ATRX, OGG1
